citreoviridin biosynthetic gene cluster (FunBGCs FBGC00285)

Organism: Aspergillus terreus NIH2624
Core enzymes: HR-PKS

Genes, in cluster order
- ctvE (ATEG_09616; EAU29807.1; 509 aa, +): ATP synthase subunit beta CtvE
- ctvA (ATEG_09617; EAU29808.1; 2473 aa, -): polyketide synthase CtvA
- ctvB (ATEG_09618; EAU29809.1; 229 aa, +): methyltransferase CtvB
- ctvD (ATEG_09619; EAU29810.1; 348 aa, +): epoxide hydrolase CtvD
- ctvC (ATEG_09620; EAU29811.1; 473 aa, +): FAD-dependent monooxygenase CtvC

References: PMID 26954888, doi:10.1021/acs.orglett.6b00299